1,2-(9Z,12Z,15Z-octadecatrienoyl)-3-O-beta-D-galactosyl-sn-glycerol (cpd25077) in ModelSEED biochemistry

formula C45H74O10, charge 0, mass 790.0; SMILES CC/C=C\C/C=C\C/C=C\CCCCCCCC(=O)OC[C@H](CO[C@@H]1O[C@H](CO)[C@H](O)[C@H](O)[C@H]1O)OC(=O)CCCCCCC/C=C\C/C=C\C/C=C\CC; InChIKey QUZHZFAQJATMCA-QAZQWDDOSA-N

Synonyms: 1-18:3-2-18:3-monogalactosyldiacylglycerol; 18:3-18:3-MGDG

MetaCyc CPD-8168

Formed in:
- 1-(9Z,12Z-octadecadienoyl)-2-(9Z,12Z,15Z-octadecatrienoyl)-3-O-beta-D-galactosyl-sn-glycerol <=> 2 H+ + 1,2-(9Z,12Z,15Z-octadecatrienoyl)-3-O-beta-D-galactosyl-sn-glycerol (rxn24869, EC 1.14.99.-)
- 1-18:3-2-18:2-monogalactosyldiacylglycerol <=> 2 H+ + 1,2-(9Z,12Z,15Z-octadecatrienoyl)-3-O-beta-D-galactosyl-sn-glycerol (rxn24871, EC 1.14.99.-)
- 1-18:3-2-18:2-monogalactosyldiacylglycerol => H2O + 1,2-(9Z,12Z,15Z-octadecatrienoyl)-3-O-beta-D-galactosyl-sn-glycerol (rxn32331, EC 1.14.99.-)
- 1-(9Z,12Z-octadecadienoyl)-2-(9Z,12Z,15Z-octadecatrienoyl)-3-O-beta-D-galactosyl-sn-glycerol => H2O + 1,2-(9Z,12Z,15Z-octadecatrienoyl)-3-O-beta-D-galactosyl-sn-glycerol (rxn32597, EC 1.14.99.-)
- O2 + 2 H+ + 1-(9Z,12Z-octadecadienoyl)-2-(9Z,12Z,15Z-octadecatrienoyl)-3-O-beta-D-galactosyl-sn-glycerol + 2 Reduced-ferredoxins <=> 2 H2O + 1,2-(9Z,12Z,15Z-octadecatrienoyl)-3-O-beta-D-galactosyl-sn-glycerol + 2 Oxidized-ferredoxins (rxn43740)
- O2 + 2 H+ + 1-18:3-2-18:2-monogalactosyldiacylglycerol + 2 Reduced-ferredoxins <=> 2 H2O + 1,2-(9Z,12Z,15Z-octadecatrienoyl)-3-O-beta-D-galactosyl-sn-glycerol + 2 Oxidized-ferredoxins (rxn46112, EC 1.14.99.35)
Consumed in:
- UDP-galactose + 1,2-(9Z,12Z,15Z-octadecatrienoyl)-3-O-beta-D-galactosyl-sn-glycerol <=> UDP + H+ + 1,2-(9Z,12Z,15Z-octadecatrienoyl)-3-O-[alpha-D-galactosyl-(1->6)-O-beta-D-galactosyl]-sn-glycerol (rxn37851)